S1P (Sphingosine 1-phosphate)
Signalling relations curated in SPIKE. Organism: Homo sapiens.

- Upstream: SPHK1 activates (+) S1P by phosphorylation [Maceyka 2008, PMID 18644866]
- Upstream: ARP2/3 activates (+) S1P [Li 2004, PMID 15242766]
- Upstream: CTTN activates (+) S1P [Li 2004, PMID 15242766]
- Downstream: S1P activates (+) RAC1 [Berdyshev 2011, PMID 21304987]
- Downstream: S1P activates (+) PAK1 by physical interaction [Maceyka 2008, PMID 18644866]
- Downstream: S1P activates (+) S1PR2 by physical interaction [Takuwa 2011, PMID 21984966]
- Downstream: S1P activates (+) S1PR3 by physical interaction [Kim 2011, PMID 21652634]
- Downstream: S1P activates (+) S1PR1 by physical interaction [Sun 2010, PMID 20624651]
- Downstream: S1P activates (+) Cell motility [Li 2004, PMID 15242766]
- Downstream: S1P inhibits (-) HDAC1 by physical interaction [Hait 2009, PMID 19729656]
- Downstream: S1P activates (+) HDAC2 by physical interaction [Hait 2009, PMID 19729656]